Leishmania phagocytosis

Organism: Homo sapiens
Source: Reactome R-HSA-9664417; GO: phagocytosis (GO:0006909)

Part of: Parasite infection
Contains the pathways:
- FCGR3A-mediated phagocytosis

The internalization mechanism of leishmania parasites depends on not only the dynamic nature of the parasite's surface, but whether it is a non infective (procyclic) or infective (metacyclic) promastigote or infective amastigote, and also its virulent nature (Ueno et al. 2012 & Lee et al. 2018). Host receptors reported to facilitate Leishmania internalization include the third complement receptor (CR3), first complement receptor (CR1), mannose receptor (MR), Fc gamma receptors (FCGRs) and fibronectin receptors (FNRs) (Ueno et al 2012). The route of entry to the macrophage can affect the fate of the Leishmania parasite (Ueno et al. 2012).
Evidence (PubMed): 22726697, 23543768

Genes (sub-pathways included) (138): ABI1, ABI2, ABL1, ACTB, ACTG1, ACTR2, ACTR3, ARPC1A, ARPC1B, ARPC2, ARPC3, ARPC4, ARPC5, BAIAP2, BRK1, BTK, CD247, CD3G, CDC42, CRK, CYFIP1, CYFIP2, DOCK1, ELMO1, ELMO2, FCGR3A, FGR, FYN, GRB2, HCK, IGHG1, IGHG2, IGHG3, IGHG4, IGHV, IGHV1-2, IGHV1-46, IGHV1-69, IGHV2-5, IGHV2-70, IGHV3-11, IGHV3-13, IGHV3-23, IGHV3-30, IGHV3-33, IGHV3-48, IGHV3-53, IGHV3-7, IGHV3-9, IGHV4-34, IGHV4-39, IGHV4-59, IGHV7-81, IGKC, IGKV1-12, IGKV1-16, IGKV1-17, IGKV1-5, IGKV1D-12, IGKV1D-16, IGKV1D-33, IGKV1D-39, IGKV2-29, IGKV2-30, IGKV2D-28, IGKV2D-30, IGKV2D-40, IGKV3-11, IGKV3-15, IGKV3-20, IGKV3D-20, IGKV4-1, IGKV5-2, IGLC1, IGLC2, IGLC3, IGLC6, IGLC7, IGLV, IGLV1-36, IGLV1-40, IGLV1-44, IGLV1-47, IGLV1-51, IGLV10-54, IGLV11-55, IGLV2-11, IGLV2-14, IGLV2-18, IGLV2-23, IGLV2-33, IGLV2-8, IGLV3-1, IGLV3-12, IGLV3-16, IGLV3-19, IGLV3-21, IGLV3-22, IGLV3-25, IGLV3-27, IGLV4-3, IGLV4-60, IGLV4-69, IGLV5-37, IGLV5-45, IGLV6-57, IGLV7-43, IGLV7-46, IGLV8-61, LYN, MAPK1, MAPK3, MYH2, MYH9, MYO10, MYO1C, MYO5A, MYO9B, NCK1, NCKAP1, NCKAP1L, NCKIPSD, PTK2, RAC1, SRC, SYK, VAV1, VAV2, VAV3, WAS, WASF1, WASF2, WASF3, WASL, WIPF1, WIPF2, WIPF3, YES1
Leishmania major genes: LPG1G2